A compound

[Properties]
Formula: KBrO3
Exact mass: 165.8668
Mol weight: 167.00

The compound described above: Potassium bromate
KEGG compound C19295

[Cross-references]
CAS: 7758-01-2
PubChem: 124489967
